Organism: Homo sapiens

Subunits:
Mitotic spindle assembly checkpoint protein MAD1 (MAD1L1, UniProt Q9Y6D9). Component of the spindle-assembly checkpoint that prevents the onset of anaphase until all chromosomes are properly aligned at the metaphase plate. May recruit MAD2L1 to unattached kinetochores. Has a role in the correct positioning of the septum. Required for anchoring MAD2L1 to the nuclear periphery. Binds to the TERT promoter and represses telomerase expression, possibly by interfering with MYC binding.
Mitotic spindle assembly checkpoint protein MAD2A (MAD2L1, UniProt Q13257). Component of the spindle-assembly checkpoint that prevents the onset of anaphase until all chromosomes are properly aligned at the metaphase plate. Required for the execution of the mitotic checkpoint which monitors the process of kinetochore-spindle attachment and inhibits the activity of the anaphase promoting complex by sequestering CDC20 until all chromosomes are aligned at the metaphase plate.

Enzyme or complex: MAD1L1-MAD2L1 complex